Organism: Variola virus (isolate Human/India/Ind3/1967) (VARV) (Smallpox virus)

Member: Thymidylate kinase, gene OPG178, UniProt P0DSV5, EC 2.7.4.9
  dTMP + ATP = dTDP + ADP [RHEA:13517]
  Function: Poxvirus TMP kinase is able to phosphorylate dTMP, dUMP and also dGMP from any purine and pyrimidine nucleoside triphosphate. The large substrate specificity is explained by the presence of a canal connecting the edge of the dimer interface to the TMP base binding pocket, canal not found in the human homolog.
  Evidence for the pathway: by similarity

Pathway: dTTP biosynthesis (pyrimidine metabolism) in Variola virus (isolate Human/India/Ind3/1967) (VARV) (Smallpox virus).
